MIR222 (microRNA 222)
Signalling relations curated in SPIKE. Organism: Homo sapiens.

- Member of: mir-221 (family)
- Downstream: MIR222 inhibits (-) BCL2L11. Luciferase activity assay [Terasawa 2009, PMID 19438724]
- Downstream: MIR222 inhibits (-) CDKN1B. activity assay [Medina 2008, PMID 18413744] [Fornari 2008, PMID 18521080] [Galardi 2007, PMID 17569667] [Felicetti 2008, PMID 18417445] [Wan 2011, PMID 21741842] [Wang 2008, PMID 19107216] [Gillies 2007, PMID 17721077] [Miller 2008, PMID 18708351]
- Downstream: MIR222 inhibits (-) FOS. Luciferase activity assay [Ichimura 2010, PMID 20299489]
- Downstream: MIR222 inhibits (-) PPP2R2A. Luciferase activity assay [Wong 2010, PMID 20103675]
- Downstream: MIR222 inhibits (-) MMP1. Luciferase activity assay [Liu 2009, PMID 19487542]
- Downstream: MIR222 inhibits (-) ESR1. quantitative RT-PCR [Zhao 2008, PMID 18790736]
- Downstream: MIR222 inhibits (-) SOD2. Luciferase activity assay [Liu 2009, PMID 19487542]
- Downstream: MIR222 inhibits (-) CDKN1C. Luciferase activity assay [Qian 2009, PMID 19589872] [Medina 2008, PMID 18413744] [Wan 2011, PMID 21741842] [Fornari 2008, PMID 18521080]
- Downstream: MIR222 inhibits (-) KIT by mrna stability [Felli 2005, PMID 16330772]